Transcriptional regulation by TH signaling
Novel Transcriptional Mechanisms for Regulating Metabolism by Thyroid Hormone. Brijesh Kumar Singh, et al. Int J Mol Sci. 2018 Oct;19(10):3284. PMC6214012, F1

Transcriptional regulation by TH signaling. (A) Four major categories of gene regulation by TH. TH regulates gene transcription by a classical direct mechanism (Type 1 regulation), where liganded THRs heterodimerize with other nuclear receptors such as RXR, and recruit co-activators or co-repressors to directly activate or repress gene transcription, respectively. However, in Type 2 regulation, THRs do not bind directly to DNA and tether onto DNA by protein-protein interaction with other transcription factors. In Type 3 regulation, THRs do not require any binding to DNA and activate other transcription factors via non-genomic actions. In Type 4 regulation, TH binds to protein receptors other than THRs and activates gene transcription by other transcription factors. (B) Alternative mechanisms for gene regulation by TH. THR interaction with other proteins (such as SIRT1) leads to its post-translational modification and activation of gene transcription (subtypes of Type 1, 3). Metabolic activation of upstream regulator proteins such as SIRT1 by TH leads to the activation of other downstream transcription factors such as FOXO1 (subtype of Type 1). The TH-PGC1α-ERRα pathway that regulates mitochondrial turnover can be considered a special subset of Type 1 transcriptional regulation with the addition of secondary (PGC1α) and tertiary (ERRα) transcription factors and nuclear hormone receptors serving as the primary, secondary, and tertiary mediators of transcription. THR-mediated regulation of microRNAs shows post-transcriptional regulation and comes under Types 1, 2, or 3 depending on whether the mechanism involves the direct or indirect regulation of miRNA transcription.

Automatic matches of the figure's words to Homo sapiens gene names (unchecked): THRA, TH, THRB
